Pathway figure: The canonical Wnt signalling pathway and its APC partner in colon cancer development
Paper: The canonical Wnt signalling pathway and its APC partner in colon cancer development. Jean Schneikert, et al. Gut. 2007 Mar;56(3):417-425. PMC1856802, F4

Caption: Schematic representation of the sequence of the mutational events affecting the adenomatous polyposis coli (APC) locus and leading to the development of colorectal adenomas. The colour code is the same as in fig 3. The scheme explains that in most cases, the combination of the two consecutive mutational events affecting the APC locus is not random and only permissive for the development of an adenoma when all SAMP repeats (red) have been removed, but at least one 20‐amino‐acid repeat (green) has been kept in the resulting structures. Any other combination is unlikely to provoke the emergence of an adenoma. Truncations result from mutations provoking premature termination of the open reading frame.
